5-HT1A, 5-hydroxytryptamine (serotonin) receptor 1A (Drosophila melanogaster)

Lipid-related gene in the LIPID MAPS Proteome Database (LMP008793). Gene ID 37196. UniProt P28285.

Synonyms: 5-HT-dro2A; 5-HT1ADro; 5-HT[1A]Dro; 5-HT[[1ADro]]; 5-HT[[1A]]; 5-HT[[1A]]DRO; 5HT-dro2A; 5HT-drp[[2A]]; 5HT-R2A; 5HT1A; 5htdro2a; 5HT[[1ADro]]; CG16720; d5-HT1A; Dm5HTdro2A; Dmel\CG16720; DRO2A
Alternate names: 5-HT1A-PB; 5-hydroxytryptamine (serotonin) receptor 1A; CG16720-PB; serotonin receptor 1A; serotonin receptor 2A; serotonin-receptor-2A
Map Location: 56B2-56B5
Function: This is one of the several different receptors for 5- hydroxytryptamine (serotonin), a biogenic hormone that functions as a neurotransmitter, a hormone, and a mitogen. The activity of this receptor is mediated by G proteins which inhibit adenylate cyclase.
Similarity: Belongs to the G-protein coupled receptor 1 family. {ECO:0000255 PROSITE-ProRule:PRU00521}.
Subcellular Location: Cell membrane; Multi-pass membrane protein.
KEGG pathways: Neuroactive ligand-receptor interaction
Reactome pathways: G alpha (i) signalling events; GPCR downstream signaling; Serotonin receptors
GO function: G-protein coupled amine receptor activity (ISS); serotonin receptor activity (IDA); Gi/o-coupled serotonin receptor activity (NAS)
GO process: adenylate cyclase-inhibiting serotonin receptor signaling pathway (IDA); anesthesia-resistant memory (IDA); phospholipase C-activating serotonin receptor signaling pathway (IDA); regulation of circadian sleep/wake cycle, sleep (IMP); serotonin receptor signaling pathway (IDA)
GO component: integral component of membrane (ISS); plasma membrane (IEA)
Domains: G protein-coupled receptor, rhodopsin-like; GPCR, rhodopsin-like, 7TM